Pathway figure: Axin in Wnt signalling
Paper: The links between axin and carcinogenesis. S Salahshor, et al. J Clin Pathol. 2005 Mar;58(3):225-236. PMC1770611, F2
Candidate Homo sapiens genes, from OCR of the figure and alias matching: CDH1, CTNNB1, APC

Caption: The role of axin in Wnt signalling. The Wnt signalling pathway plays an important role in the regulation of cellular proliferation, differentiation, motility, and morphogenesis. Axin serves as a scaffold protein that binds many of the proteins involved in this pathway. In the absence of Wnt ligands, the β catenin destruction complex, which is composed of adenomatous polyposis coli (APC), glycogen synthase kinase 3 (GSK3), and axin, is formed and leads to the phosphorylation and degradation of β catenin. In the presence of Wnt ligands, the formation of this complex is inhibited and the now stabilised β catenin is translocated into the nucleus and activates the transcription of downstream target genes. Axin is also implicated in shuttling β catenin out of the nucleus. However, β catenin can move in and out of the nucleus independently of axin. It is unclear whether axin participates in the regulation of all of the different pools of β catenin in the cell. Deregulation of many components of the Wnt pathway has been found in human cancer. DVL, Dishevelled; LEF, lymphoid enhancer binding factor; P, organic phosphate; TCF, T cell specific factor.
